2-Nitropropane (cpd01433) in ModelSEED biochemistry

formula C3H7NO2, charge 0, mass 89.0; SMILES CC(C)[N+](=O)[O-]; InChIKey FGLBSLMDCBOPQK-UHFFFAOYSA-N

Synonyms: 2-nitro-propane; beta-nitropropane; dimethylnitromethane; isonitro propane; isonitropropane; nitroisopropane; propane, 2-nitro-; sec-nitropropane

KEGG C02116; MetaCyc CPD-244; BiGG n2ppn

Consumed in:
- O2 + 2 2-Nitropropane => 2 Nitrite + 2 Acetone (rxn00019, EC 1.13.11.32)
- 0.5 O2 + 2-Nitropropane => Nitrite + Acetone (rxn12295)